MNXR196478: C5a peptidase

Reaction: a cleaved C5a anaphylatoxin (inactivated) = C5a anaphylatoxin + H2O
Not balanced or not checked.
Compounds:
- a cleaved C5a anaphylatoxin (inactivated) (MNXM19449; metacycM:MONOMER-12982)
- C5a anaphylatoxin (MNXM8880; chebi:80542)
- H2O (WATER; mnx:WATER), H2O, charge 0, SMILES [H]O[H]
EC numbers: 3.4.21.110 (C5a peptidase)

The same reaction in each source database:
- ModelSEED rxn44876: H2O + MONOMER-12980 = MONOMER-12982
